EC 3.1.1.1: carboxylesterase (BRENDA) (part 12 of 22)
Reaction: a carboxylic ester + H2O = an alcohol + a carboxylate

Hicks, L.D.; Hyatt, J.L.; Stoddard, S.; Tsurkan, L.; Edwards, C.C.; Wadkins, R.M.; Potter, P.M. Improved, selective, human intestinal carboxylesterase inhibitors designed to modulate 7-ethyl-10-[4-(1-piperidino)-1-piperidino]carbonyloxycamptothecin (Irinotecan, CPT-11) toxicity (2009), J. Med. Chem., 52, 3742-3752.
Organisms: Homo sapiens
Protein: isozymes CE1 and intestinal CE
Inhibitors (-): (4S)-4,11-diethyl-4,9-dihydroxy-1H-pyrano[3',4':6,7]indolizino[1,2-b]quinoline-3,14(4H,12H)-dione; (4S)-4,11-diethyl-4-hydroxy-3,14-dioxo-3,4,12,14-tetrahydro-1H-pyrano[3',4':6,7]indolizino[1,2-b]quinolin-9-yl 1,4'-bipiperidine-1'-carboxylate; 2,4-difluoro-N-(4-(4-methylphenylsulfonamido)phenyl)benzene sulfonamide; 2,5-difluoro-N-(4-(4-methylphenylsulfonamido)phenyl)benzene sulfonamide; 3,4-difluoro-N-(4-(4-methylphenylsulfonamido)phenyl)benzene sulfonamide; 3,4-difluoro-N-(4-(phenylsulfonamido)phenyl)benzene sulfonamide; 4,6-dimethyl-N1,N3-diphenylbenzene-1,3-disulfonamide; 4-(N-(4-(4-fluorophenylsulfonamido)phenyl)sulfamoyl)-3-methylbenzoic acid; 4-(N-(4-(4-fluorophenylsulfonamido)phenyl)sulfamoyl)-N-methyl benzamide; 4-(N-(4-(4-fluorophenylsulfonamido)phenyl)sulfamoyl)benzoic acid; 4-bromo-N-(4-ethoxyphenyl)benzene sulfonamide; 4-chloro-N-(4-(4-fluorophenylsulfonamido)phenyl)benzene sulfonamide; 4-chloro-N-(4-(4-methylphenylsulfonamido)phenyl)benzene sulfonamide; 4-chloro-N-(4-ethoxyphenyl)benzene sulfonamide; 4-fluoro-N-(4-(4-methoxy phenylsulfonamido)phenyl)benzene sulfonamide; 4-fluoro-N-(4-(4-methylphenylsulfonamido)phenyl)benzene sulfonamide; 7-ethyl-10-[4-(1-piperidino)-1-piperidino]carbonyloxycamptothecin (i.e. irinotecan or CPT-11, an antitumor prodrug); development and evaluation of a class of benzene sulfonamide inhibitors, quantitative structure-activity relationship, QSAR, modeling, overview; N,N'-(1,4-phenylene)bis(2,3-dichlorobenzene sulfonamide); N,N'-(1,4-phenylene)bis(2,4,5-trichlorobenzene sulfonamide); N,N'-(1,4-phenylene)bis(2,5-dichlorobenzene sulfonamide); N,N'-(1,4-phenylene)bis(2,6-difluorobenzene sulfonamide); N,N'-(1,4-phenylene)bis(2-fluorobenzene sulfonamide); N,N'-(1,4-phenylene)bis(3,4,5-trifluorobenzene sulfonamide); N,N'-(1,4-phenylene)bis(3,4-dichlorobenzene sulfonamide); N,N'-(1,4-phenylene)bis(3,4-difluorobenzene sulfonamide); N,N'-(1,4-phenylene)bis(3,5-dichlorobenzene sulfonamide); N,N'-(1,4-phenylene)bis(3,5-difluorobenzene sulfonamide); N,N'-(1,4-phenylene)bis(3-bromobenzene sulfonamide); N,N'-(1,4-phenylene)bis(3-chlorobenzene sulfonamide); N,N'-(1,4-phenylene)bis(3-fluorobenzene sulfonamide); N,N'-(1,4-phenylene)bis(4-bromobenzene sulfonamide); N,N'-(1,4-phenylene)bis(4-chlorobenzene sulfonamide); N,N'-(1,4-phenylene)bis(4-fluoro-2-methylbenzene sulfonamide); N,N'-(1,4-phenylene)bis(4-fluorobenzene sulfonamide); N,N'-(2,3,5,6-fluoro-1,4-phenylene)bis(4-chlorobenzene sulfonamide); N,N'-(2,3,5,6-tetrafluoro-1,4-phenylene)bis(4-bromobenzene sulfonamide); N,N'-(2,3,5,6-tetramethyl-1,4-phenylene)bis(3,4-dichlorobenzene sulfonamide); N,N'-(2,3,5,6-tetramethyl-1,4-phenylene)bis(3,5-dichlorobenzene sulfonamide); N,N'-(2,3,5,6-tetramethyl-1,4-phenylene)bis(3-bromobenzene sulfonamide); N,N'-(2,3,5,6-tetramethyl-1,4-phenylene)bis(3-chlorobenzene sulfonamide); N,N'-(2,3,5,6-tetramethyl-1,4-phenylene)bis(4-bromobenzene sulfonamide); N,N'-(2,3,5,6-tetramethyl-1,4-phenylene)bis(4-chlorobenzene sulfonamide); N,N'-(2,3,5,6-tetramethyl-1,4-phenylene)bis(4-fluorobenzene sulfonamide); N,N'-(2,5-dibromo-1,4-phenylene)bis(4-chlorobenzene sulfonamide); N,N'-(2,5-dibromo-1,4-phenylene)bisbenzene sulfonamide; N,N'-(2,5-dichloro-1,4-phenylene)bis(4-chlorobenzene sulfonamide); N,N'-(2-chloro-1,4-phenylene)dibenzene sulfonamide; N,N'-(2-methyl-1,4-phenylene)benzene sulfonamide; N,N'-(2-methylbenzene-1,4-diyl)dibenzenesulfonamide; N,N'-(disulfanediyldibenzene-4,1-diyl)dimethanesulfonamide; N,N'-1,4-phenylenebis-2-naphthalene sulfonamide; N,N'-9H-fluorene-2,7-diylbis(3,4,5-trifluorobenzenesulfonamide); N,N'-9H-fluorene-2,7-diylbis(3-bromobenzenesulfonamide); N,N'-9H-fluorene-2,7-diylbis(3-chlorobenzenesulfonamide); N,N'-9H-fluorene-2,7-diylbis(4-chlorobenzenesulfonamide); N,N'-9H-fluorene-2,7-diyldibenzenesulfonamide; N,N'-benzene-1,4-diyldibenzenesulfonamide; N-(4-(4-fluoromethylphenylsulfonamido)phenyl)-2,5-dimethylbenzene sulfonamide
IC50: 0.0000079 mM for N,N'-9H-fluorene-2,7-diylbis(3,4,5-trifluorobenzenesulfonamide); 0.0000252 mM for N,N'-9H-fluorene-2,7-diylbis(4-chlorobenzenesulfonamide); 0.0000984 mM for N,N'-9H-fluorene-2,7-diyldibenzenesulfonamide; 0.0001 mM for N,N'-9H-fluorene-2,7-diylbis(3-chlorobenzenesulfonamide); 0.00057 mM for N,N'-9H-fluorene-2,7-diylbis(3-bromobenzenesulfonamide)
Source tissue: intestine (human intestinal CE, hiCE)
pH optimum: 7.4 (assay at)
Temperature optimum: 37 °C (assay at)
Application: drug development (development and application of hiCE-specific inhibitors designed to selectively modulate drug hydrolysis in vivo); pharmacology (development and application of hiCE-specific inhibitors designed to selectively modulate drug hydrolysis in vivo)
Names used: HCE1; hiCE

Kwon, M.A.; Kim, H.S.; Oh, J.Y.; Song, B.K.; Song, J.K. Gene cloning, expression, and characterization of a new carboxylesterase from Serratia sp. SES-01: comparison with Escherichia coli BioHe enzyme (2009), J. Microbiol. Biotechnol., 19, 147-154.
Organisms: Escherichia coli, Serratia sp., Serratia sp. SES-01
Protein: gene bioHe [Escherichia coli]; bioH (B0M0H6) (gene bioHs) [Serratia sp., Serratia sp. SES-01]
Natural substrates and products: BioHe shows carboxylesterase activity with a preference for short chain fatty acid esters with acyl chain length of up to C6. BioHe BioH also shows low enzymatic activities for thioesterase, lipase, and aminopeptidase, but shows no detectable enzymatic activity for phosphatase, trypsin-like endopeptidase, or perhydrolase [Escherichia coli]; BioHs shows carboxylesterase activity with a preference for short chain fatty acid esters with acyl chain length of up to C6. BioHs also displays a weak thioesterase activity. Can form a complex with CoA, and may be involved in the condensation of CoA and pimelic acid into pimeloyl-CoA, a precursor in biotin biosynthesis [Serratia sp., Serratia sp. SES-01]
Substrates and products: 4-nitrophenyl acetate + H2O -> 4-nitrophenol + acetate [Escherichia coli, Serratia sp., Serratia sp. SES-01]; 4-nitrophenyl butyrate + H2O -> 4-nitrophenol + butyrate [Escherichia coli, Serratia sp., Serratia sp. SES-01]
Metals and ions: no effects by EDTA, and 0.2% to 5% Triton X-100, Tween 20, and Tween 80. BioHe is no metalloenzyme [Escherichia coli]; no effects by EDTA, and 0.2% to 5% Triton X-100, Tween 20, and Tween 80. BioHs is no metalloenzyme [Serratia sp.]
Activators (+): Co2+ (10% activation of recombinant BioHs at 10 mM) [Serratia sp.]; Co2+ (150% activation of recombinant BioHe at 5-10 mM) [Escherichia coli]; Mn2+ (10% activation of recombinant BioHs at 10 mM) [Serratia sp.]
Inhibitors (-): 1-butanol (62% inhibition of BioHe at 30%) [Escherichia coli]; 1-butanol (95% inhibition of BioHs at 30%) [Serratia sp.]; acetone (15% inhibition of BioHe at 30%) [Escherichia coli]; acetone (96% inhibition of BioHs at 30%) [Serratia sp.]; acetonitrile (89% inhibition of BioHe at 30%) [Escherichia coli]; acetonitrile (97% inhibition of BioHs at 30%) [Serratia sp.]; Cu2+ (30% inhibition of recombinant BioHe at 5-10 mM) [Escherichia coli]; DMSO (22% inhibition of BioHs at 30%) [Serratia sp.]; ethanol (16% inhibition of BioHe at 30%) [Escherichia coli]; ethanol (95% inhibition of BioHs at 30%) [Serratia sp.]; Isopropanol (70% inhibition of BioHe at 30%) [Escherichia coli]; Isopropanol (96% inhibition of BioHs at 30%) [Serratia sp.]; methanol (7% inhibition of BioHe at 30%) [Escherichia coli]; methanol (98% inhibition of BioHs at 30%) [Serratia sp.]; no inhibition by DMSO at 10-30% [Escherichia coli]; SDS (52% inhibition of recombinant BioHe at 0.2%) [Escherichia coli]; SDS (almost complete inhibition of recombinant BioHs at 0.2%) [Serratia sp.]
Function: BioHe also functions as a pimeloyl-CoA thioesterase/acyltransferase for the biotin synthetic pathway [Escherichia coli]; BioHs also functions as a pimeloyl-CoA thioesterase/acyltransferase for the biotin synthetic pathway [Serratia sp.]
Subunits: x * 28300, SDS-PAGE [Serratia sp.]
Molecular weight: 28300 Da (x * 28300, SDS-PAGE) [Serratia sp.]
pH optimum: 7-9 (90% of maximal activity within this range) [Escherichia coli, Serratia sp.]
pH range: 4-10 (activity profile, inactive at pH 3.0, overview) [Escherichia coli, Serratia sp.]
Temperature optimum: 20-30 °C [Escherichia coli]; 30-40 °C [Serratia sp.]
Temperature range: 15-60 °C (activity profile, overview) [Escherichia coli, Serratia sp.]
pH stability: 3 (inactivation after 1 h) [Escherichia coli, Serratia sp.]; 3.5 (50% activity remaining after 1 h) [Escherichia coli]; 4.5 (50% activity remaining after 1 h) [Serratia sp.]; 5-10 (completely stable after 1 h) [Escherichia coli, Serratia sp.]
Thermal stability: 50 °C (inactivation of BioHs after 30 min) [Serratia sp.]; 55 °C (30 min, purified recombinant enzyme, more than 95% activity of BioHe remaining at 55°C) [Escherichia coli]
Cloning: gene bioHe, DNA and amino acid sequence determination and analysis, sequence compariosns, overview [Escherichia coli]; gene bioHs, cloned from the genomic DNA library, DNA and amino acid sequence determination and analysis, expression of the HIs-tagged enzyme in Escherichia coli strain JM109 [Serratia sp.]
Purification: recombinant His-tagged BioHs from Escherichia coli strain JM109 by metal affinity chromatography [Serratia sp.]
Names used: BioHe [Escherichia coli]; BioHs [Serratia sp.]; the enzyme belongs to the BioH enzyme family [Escherichia coli]

Park, K.M.; Kwon, O.T.; Ahn, S.M.; Lee, J.; Chang, P.S. Characterization and optimization of carboxylesterase-catalyzed esterification between capric acid and glycerol for the production of 1-monocaprin in reversed micellar system (2010), New Biotechnol., 27, 46-52.
Organisms: Calotropis procera
Substrates and products: capric acid + sn-glycerol -> 1-monocaprin (the carboxylesterase performs also the esterification reaction using capric acid and glycerol as substrates resulting in formation of 1-monocaprin, product analysis by HPLC and method optimization, overview)
Inhibitors (-): Co2+ (18% inhibition at 25 mM); Cu2+ (over 94% inhibition at 25 mM); Fe2+ (97% inhibition at 25 mM); Sn2+ (63% inhibition at 25 mM); Zn2+ (46% inhibition at 25 mM)
KM: the carboxylesterase-catalyzed esterification of capric acid in the reversed micellar system follows Michaelis-Menten kinetics; 9.64 mM for capric acid (pH 10.0, 60°C)
Localisation: extracellular (latex)
Source tissue: latex (from stems and leaves)
Variants: carboxylesterase is solubilized in reversed micellar glycerol droplets containing a very small amount of water and stabilized by a surfactant bis(2-ethylhexyl) sodium sulfosuccinate, optimization of carboxylesterase-catalyzed esterification between capric acid and glycerol for the production of 1-monocaprin in the reversed micellar system
pH optimum: 10
Temperature optimum: 60 °C
Purification: native enzyme partially from latex by ammonium sulfate fractionation and dialysis
Application: synthesis (the enzyme is useful for the synthesis of 1-monocaprin, a widely used functional emulsifier in the food, cosmetic, and pharmaceutical industries and is recognized as a GRAS food additive)

Zhu, H.J.; Appel, D.I.; Peterson, Y.K.; Wang, Z.; Markowitz, J.S. Identification of selected therapeutic agents as inhibitors of carboxylesterase 1: potential sources of metabolic drug interactions (2010), Toxicology, 270, 59-65.
Organisms: Homo sapiens
Substrates and products: 4-nitrophenyl acetate + H2O -> 4-nitrophenol + acetate; D-methylphenidate + H2O -> methanol + phenyl(piperidin-2-yl)acetate; DL-methylphenidate + H2O -> methanol + phenyl(piperidin-2-yl)acetate
Inhibitors (-): 11-piperazin-1-yl-dibenzo[b,f][1,4]thiazepine; aripiprazole; atomoxetine; clozapine; fluoxetine; haloperidol; imipramine; no inhibition by clonidine, phenylephrine, risperidone, and paliperidone. Quantitative structure-activity relationship of potential inhibitors, molecular modeling of, overview. Drug-drug interactions with substrate methylphenidate, overview; n-desmethylclozapine; olanzapine; perphenazine; quetiapine; thioridazine; ziprasidone
IC50: 0.00338 mM for olanzapine (versus substrate 4-nitrophenyl acetate); 0.00359 mM for haloperidol (versus substrate 4-nitrophenyl acetate); 0.00372 mM for imipramine (versus substrate 4-nitrophenyl acetate); 0.00399 mM for n-desmethylclozapine (versus substrate 4-nitrophenyl acetate); 0.00402 mM for 11-piperazin-1-yl-dibenzo[b,f][1,4]thiazepine (versus substrate 4-nitrophenyl acetate); 0.00407 mM for atomoxetine (versus substrate 4-nitrophenyl acetate); 0.00409 mM for clozapine (versus substrate 4-nitrophenyl acetate); 0.00413 mM for ziprasidone (versus substrate 4-nitrophenyl acetate); 0.00415 mM for quetiapine (versus substrate 4-nitrophenyl acetate); 0.00486 mM for perphenazine (versus substrate 4-nitrophenyl acetate); 0.00515 mM for thioridazine (versus substrate 4-nitrophenyl acetate); 0.00521 mM for fluoxetine (versus substrate 4-nitrophenyl acetate); 0.00524 mM for aripiprazole (versus substrate 4-nitrophenyl acetate); 0.0583 mM for thioridazine (versus substrate methylphenidate); 0.0589 mM for fluoxetine (versus substrate methylphenidate); 0.0617 mM for aripiprazole (versus substrate methylphenidate); 0.065 mM for perphenazine (versus substrate methylphenidate)
Function: physiological function (CES1 plays a role in the metabolism and detoxification of many compounds)
Source tissue: liver
Application: drug development (the major human hepatic hydrolase, carboxylesterase 1 serves as a target of metabolic inhibition by a variety of medications)
Names used: carboxylesterase 1; CES1

Fujiyama, N.; Miura, M.; Satoh, S.; Inoue, K.; Kagaya, H.; Saito, M.; Habuchi, T.; Suzuki, T. Influence of carboxylesterase 2 genetic polymorphisms on mycophenolic acid pharmacokinetics in Japanese renal transplant recipients (2009), Xenobiotica, 39, 407-414.
Organisms: Homo sapiens
Protein: Japanese population, gene CES2
Natural substrates and products: mycophenolate mofetil + H2O -> mycophenolic acid + mofetil (prodrug, activation)
Inhibitors (-): bis-4-nitrophenylphosphate; diisopropylfluorophosphate; Phenylmethylsulfonylfluoride
KM: kinetics of wild-type and mutant enzymes with mycophenolate mofetil, overview; 1.03-1.2 mM for mycophenolate mofetil (pH 7.4, 37°C)
Localisation: microsome
Source tissue: liver
Variants: genotyping of CES2 genetic polymorphisms, overview. No significant differences in mycophenolic acid pharmacokinetics are observed between CES2 A4595G, C8721T or A-1548G genotype groups. CES2 allelic variants also do not appear to affect plasma mycophenolic acid concentrations between individuals
pH optimum: 7.4 (assay at)
Temperature optimum: 37 °C (assay at)
Cloning: gene CES2, genotyping of CES2 genetic polymorphisms in Japanese population, overview
Names used: carboxylesterase 2; CES

Eng, H.; Niosi, M.; McDonald, T.S.; Wolford, A.; Chen, Y.; Simila, S.T.; Bauman, J.N.; Warmus, J.; Kalgutkar, A.S. Utility of the carboxylesterase inhibitor bis-para-nitrophenylphosphate (BNPP) in the plasma unbound fraction determination for a hydrolytically unstable amide derivative and agonist of the TGR5 receptor (2010), Xenobiotica, 40, 369-380.
Organisms: Canis lupus familiaris, Homo sapiens, Mus musculus, Rattus norvegicus
Natural substrates and products: (S)-1-(6-fluoro-2-methyl-3,4-dihydroquinolin-1(2H)-yl)-2-(isoquinolin-5-yloxy)ethanone + H2O -> (2S)-6-fluoro-2-methyl-1,2,3,4-tetrahydroquinoline + (isoquinolin-5-yloxy)acetic acid [Mus musculus, Rattus norvegicus]
Substrates and products: (S)-1-(6-fluoro-2-methyl-3,4-dihydroquinolin-1(2H)-yl)-2-(isoquinolin-5-yloxy)ethanone + H2O -> (2S)-6-fluoro-2-methyl-1,2,3,4-tetrahydroquinoline + (isoquinolin-5-yloxy)acetic acid (cleavage of the amide bond, inhibited by bis(p-nitrophenyl) phosphate) [Mus musculus, Rattus norvegicus]; no activity with (S)-1-(6-fluoro-2-methyl-3,4-dihydroquinolin-1(2H)-yl)-2-(isoquinolin-5-yloxy)ethanone in plasma [Homo sapiens, Canis lupus familiaris]
Inhibitors (-): bis(p-nitrophenyl) phosphate (a specific inhibitor of carboxylesterases) [Canis lupus familiaris, Homo sapiens, Mus musculus, Rattus norvegicus]
Localisation: extracellular [Mus musculus, Homo sapiens, Rattus norvegicus, Canis lupus familiaris]
Source tissue: blood plasma [Mus musculus, Homo sapiens, Rattus norvegicus, Canis lupus familiaris]
Application: analysis (the enzyme with substrate (S)-1-(6-fluoro-2-methyl-3,4-dihydroquinolin-1(2H)-yl)-2-(isoquinolin-5-yloxy)ethanone and inhibitor bis(p-nitrophenyl) phosphate are useful in a system to measure in plasma-free fraction for a plasma-labile compound) [Mus musculus, Rattus norvegicus]

Lamego, J.; Coroadinha, A.S.; Simplicio, A.L. Detection and quantification of carboxylesterase 2 activity by capillary electrophoresis (2011), Anal. Chem., 83, 881-887.
Organisms: Bos taurus, Canis lupus familiaris, Equus caballus, Felis catus, Homo sapiens, Rattus norvegicus
Substrates and products: 4-methylumbelliferyl acetate + H2O -> 4-methylumbelliferone + acetate [Homo sapiens, Rattus norvegicus, Bos taurus, Canis lupus familiaris, Felis catus, Equus caballus]; CPT-11 + H2O -> SN-38 + 1,4'-bipiperidine-1'-carboxylic acid + CO2 (other name irinotecan) [Homo sapiens, Canis lupus familiaris, Felis catus]; irinotecan + H2O -> ? (other name CPT-11) [Rattus norvegicus, Bos taurus, Equus caballus]
Inhibitors (-): bis-4-nitrophenyl phosphate (irreversible carboxylesterase inhibitor) [Bos taurus, Canis lupus familiaris, Equus caballus, Felis catus, Homo sapiens, Rattus norvegicus]; loperamide (specific carboxylesterase 2 inhibitor) [Bos taurus, Canis lupus familiaris, Equus caballus, Felis catus, Rattus norvegicus]; loperamide (specific carboxylesterase 2 inhibitor, does not inhibit isoform CES1) [Homo sapiens]
Source tissue: HEK-293T cell [Homo sapiens]; serum [Homo sapiens, Rattus norvegicus, Bos taurus, Canis lupus familiaris, Felis catus, Equus caballus]
Names used: carboxylesterase 2 [Homo sapiens, Rattus norvegicus, Bos taurus, Canis lupus familiaris, Felis catus, Equus caballus]; CE-2 [Homo sapiens]; CES1 (isoform) [Homo sapiens]; CES2 [Rattus norvegicus, Bos taurus, Canis lupus familiaris, Felis catus, Equus caballus]; CES2 (isoform) [Homo sapiens]

Lv, X.; Guo, L.; Song, L.; Fu, Q.; Zhao, K.; Li, A.; Luo, X.; Lu, W. Purification and characterization of a novel extracellular carboxylesterase from the moderately halophilic bacterium Thalassobacillus sp. strain DF-E4 (2011), Ann. Microbiol., 61, 281-290.
Organisms: Thalassobacillus sp., Thalassobacillus sp. DF-E4
Substrates and products: 1-naphthyl acetate + H2O -> 1-naphthol + acetate [Thalassobacillus sp., Thalassobacillus sp. DF-E4]; 2-naphthyl acetate + H2O -> 2-naphthol + acetate [Thalassobacillus sp., Thalassobacillus sp. DF-E4]; 4-nitrophenyl acetate + H2O -> 4-nitrophenol + acetate (89% activity compared to 4-nitrophenyl butyrate) [Thalassobacillus sp., Thalassobacillus sp. DF-E4]; 4-nitrophenyl butyrate + H2O -> 4-nitrophenol + butyrate (most efficient hydrolysis with 4-nitrophenyl butyrate) [Thalassobacillus sp., Thalassobacillus sp. DF-E4]; 4-nitrophenyl decanoate + H2O -> 4-nitrophenol + decanoate (14% activity compared to 4-nitrophenyl butyrate) [Thalassobacillus sp.]; 4-nitrophenyl hexanoate + H2O -> 4-nitrophenol + hexanoate (78% activity compared to 4-nitrophenyl butyrate) [Thalassobacillus sp.]; 4-nitrophenyl octanoate + H2O -> 4-nitrophenol + octanoate (46% activity compared to 4-nitrophenyl butyrate) [Thalassobacillus sp.]; no activity on 4-nitrophenyl ester substrates with an acyl chain length greater than C12. The enzyme has no activity towards casein or trioleoylglycerol [Thalassobacillus sp., Thalassobacillus sp. DF-E4]
Metals and ions: enzyme activity is not affected or slightly inhibited by Na+, K+, Mg2+, Ca2+, Mn2+, Co2+, Hg2+ and Zn2+ (1 mM each) [Thalassobacillus sp.]
Activators (+): beta-mercaptoethanol (145% activity at 5 mM) [Thalassobacillus sp.]; enzyme activity is not affected by SDS, Tween 20 and Tween 80 (0.2% (v/v) each) [Thalassobacillus sp.]; NaCl (optimum activity occurs at 0.5 M NaCl (w/v) with 116% activity) [Thalassobacillus sp.]; Triton X-100 (120% activity at 0.2% (v/v)) [Thalassobacillus sp.]
Inhibitors (-): Cu2+ (76% residual activity at 1 mM) [Thalassobacillus sp.]; diethyl 4-nitrophenyl phosphate (complete inhibition at 5 mM) [Thalassobacillus sp.]; diethyl dicarbonate (8% residual activity at 5 mM) [Thalassobacillus sp.]; Fe2+ (51% residual activity at 1 mM) [Thalassobacillus sp.]; Fe3+ (23% residual activity at 1 mM) [Thalassobacillus sp.]; not inhibited by 1 mM EDTA and beta-mercaptoethanol [Thalassobacillus sp.]; Phenylarsine oxide (10% residual activity at 5 mM) [Thalassobacillus sp.]; phenylmethylsulfonyl fluoride (complete inhibition at 1 mM) [Thalassobacillus sp.]
KM: 0.69 mM for 4-nitrophenyl butyrate (pH 8.5, 40°C) [Thalassobacillus sp.]
Specific activity: 252 µmol/min/mg (crude extract, using 4-nitrophenyl butyrate as substrate, at pH 8.5 and 40°C) [Thalassobacillus sp.]; 2046 µmol/min/mg (after 8.11fold purification, using 4-nitrophenyl butyrate as substrate, at pH 8.5 and 40°C) [Thalassobacillus sp.]
Localisation: extracellular [Thalassobacillus sp.]
Subunits: monomer (1 * 45000, SDS-PAGE) [Thalassobacillus sp.]
Molecular weight: 45000 Da (1 * 45000, SDS-PAGE) [Thalassobacillus sp.]; 49000 Da (analytical ultracentrifugation) [Thalassobacillus sp.]
pH optimum: 8.5 [Thalassobacillus sp.]
Temperature optimum: 40 °C [Thalassobacillus sp.]
Temperature range: 20-50 °C (LIP4 is very active between 30 and 50°C with an optimal temperature of 40°C, and about 32 and 71% activity at 20 and 30°C, respectively) [Thalassobacillus sp.]
pH stability: 6-9.5 (the enzyme activity is stable at pH 6.0-9.5 for 1 h) [Thalassobacillus sp.]
Thermal stability: 45-80 °C (LIP4 is stable at temperatures below 45°C and loses about 36% of its activity when incubated for 60 min at 50°C, while the enzyme is completely inactivated at 80°C. The half-life of the enzyme is 103 min at 50°C, 36 min at 55°C, and 9 min at 60°C without any additive) [Thalassobacillus sp.]
Stability: the enzyme is quite stable up to 4 M NaCl and retains 90% of the original activity even after 12 h incubation [Thalassobacillus sp.]
Storage: 4°C, 50 mM Tris-HCl buffer (pH 8.0), at least 4 weeks, the enzyme remains stable [Thalassobacillus sp.]
Organic solvents: acetonitrile (82.8% activity at 10% (v/v)) [Thalassobacillus sp.]; dimethylformamide (74% activity at 10% (v/v)) [Thalassobacillus sp.]; DMSO (55.9% activity at 10% (v/v)) [Thalassobacillus sp.]; Ethanol (75.9% activity at 10% (v/v)) [Thalassobacillus sp.]; Methanol (80.7% activity at 10% (v/v)) [Thalassobacillus sp.]
Purification: ultrafiltration, DEAE-Sephadex A-25 gel filtration and Sephadex G-75 gel filtration [Thalassobacillus sp.]
Names used: LIP4 [Thalassobacillus sp.]; serine-type carboxylesterase [Thalassobacillus sp.]

Liu, X.; Xu, J.H.; Pan, J.; Zhao, J. Efficient production of (S)-naproxen with (R)-substrate recycling using an overexpressed carboxylesterase BsE-NP01 (2010), Appl. Biochem. Biotechnol., 162, 1574-1584.
Organisms: Bacillus subtilis, Bacillus subtilis ECU0554
Protein: cesA (D0EPY0) [Bacillus subtilis, Bacillus subtilis ECU0554]
Substrates and products: (S)-naproxen methyl ester + H2O -> (S)-naproxen + methanol (product: i.e. (+)-(S)-2-(6-methoxy-2-naphthyl)propionic acid, 98% enantiomeric excess) [Bacillus subtilis]; 4-nitrophenyl acetate + H2O -> 4-nitrophenol + acetate (about 30% activity compared to 4-nitrophenyl butyrate) [Bacillus subtilis, Bacillus subtilis ECU0554]; 4-nitrophenyl butyrate + H2O -> 4-nitrophenol + butyrate (highest activity (100%)) [Bacillus subtilis, Bacillus subtilis ECU0554]; 4-nitrophenyl caproate + H2O -> 4-nitrophenol + caproate (about 55% activity compared to 4-nitrophenyl butyrate) [Bacillus subtilis]; 4-nitrophenyl decanoate + H2O -> 4-nitrophenol + decanoate (about 30% activity compared to 4-nitrophenyl butyrate) [Bacillus subtilis]; 4-nitrophenyl dodecanoate + H2O -> 4-nitrophenol + dodecanoate (about 20% activity compared to 4-nitrophenyl butyrate) [Bacillus subtilis]; 4-nitrophenyl octanoate + H2O -> 4-nitrophenol + octanoate (about 45% activity compared to 4-nitrophenyl butyrate) [Bacillus subtilis, Bacillus subtilis ECU0554]; 4-nitrophenyl propionate + H2O -> 4-nitrophenol + propionate (about 70% activity compared to 4-nitrophenyl butyrate) [Bacillus subtilis, Bacillus subtilis ECU0554]; no activity with 4-nitrophenyl myristate and 4-nitrophenyl palmitate [Bacillus subtilis, Bacillus subtilis ECU0554]
Inhibitors (-): (S)-naproxen (nearly 80% of the initial activity is lost when 2.5 mM of (S)-naproxen is added to the reaction system) [Bacillus subtilis]
Subunits: x * about 32000, SDS-PAGE [Bacillus subtilis]
pH optimum: 8.5 [Bacillus subtilis]
Temperature optimum: 50 °C [Bacillus subtilis]
Cloning: expressed in Escherichia coli BL21 cells [Bacillus subtilis]
Names used: BsE-NP01 [Bacillus subtilis]

Jeon, J.H.; Kim, S.J.; Lee, H.S.; Cha, S.S.; Lee, J.H.; Yoon, S.H.; Koo, B.S.; Lee, C.M.; Choi, S.H.; Lee, S.H.; Kang, S.G.; Lee, J.H. A novel metagenome-derived carboxylesterase that hydrolyzes beta-lactam antibiotics (2011), Appl. Environ. Microbiol., 77, 7830-7836.
Organisms: uncultured bacterium
Substrates and products: 4-nitrophenyl acetate + H2O -> 4-nitrophenol + acetate; 4-nitrophenyl butyrate + H2O -> 4-nitrophenol + butyrate (highest activity); 4-nitrophenyl decanoate + H2O -> 4-nitrophenol + decanoate; 4-nitrophenyl hexanoate + H2O -> 4-nitrophenol + hexanoate; 4-nitrophenyl octanoate + H2O -> 4-nitrophenol + octanoate; ampicillin + H2O -> ?; cefazolin + H2O -> (6R,7R)-7-amino-3-{[(5-methyl-1,3,4-thiadiazol-2-yl)sulfanyl]methyl}-8-oxo-5-thia-1-azabicyclo[4.2.0]oct-2-ene-2-carboxylic acid + (1H-tetrazol-1-yl)acetic acid; cephaloridine + H2O -> (6R,7R)-7-amino-8-oxo-3-[(pyridin-1-ium-1-yl)methyl]-5-thia-1-azabicyclo[4.2.0]oct-2-ene-2-carboxylate + (thiophen-2-yl)acetic acid; cephalothin + H2O -> acetate + deacetylcephalothin; no enzyme activity is detected toward 4-nitrophenyl laurate, 4-nitrophenyl myristate, 4-nitrophenyl palmitate, and 4-nitrophenyl stearate; nitrocefin + H2O -> ? (i.e. 3-(2,4-dinitrosyl)-(6R,7R)-7-(2-thienylacetamido)-ceph-3-em-4-carboxylic acid); penicillin G + H2O -> 6-aminopenicillanic acid + phenylacetic acid
Metals and ions: EstU1 activity is not affected by the presence of Ca2+ (91% activity at 1 mM), Co2+ (89% activity at 1 mM), Cu2+ (88% activity at 1 mM), Fe2+ (84% activity at 1 mM), Mg2+ (91% activity at 1 mM), Mn2+ (74% activity at 1 mM), Ni2+ (89% activity at 1 mM), and Zn2+ (78% activity at 1 mM)
Inhibitors (-): cephaloridine (competitive inhibitor of 4-nitrophenyl butyrate); cephalothin (competitive inhibitor of 4-nitrophenyl butyrate); EstU1 activity is not affected by the presence of EDTA (94% activity at 1 mM); phenylmethylsulfonyl fluoride (EstU1 loses approximately 70% of its activity in the presence of 1 mM phenylmethylsulfonyl fluoride)
Ki: 0.14 mM for cephalothin (at 35°C in 100 mM sodium phosphate (pH 7.0)); 0.215 mM for cephaloridine (at 35°C in 100 mM sodium phosphate (pH 7.0))
KM: 0.00603 mM for 4-nitrophenyl butyrate (at 35°C in 100 mM sodium phosphate (pH 7.0)); 0.07849 mM for cefazolin (at 35°C in 100 mM sodium phosphate (pH 7.0))
kcat: 0.000238 s-1 for cefazolin (at 35°C in 100 mM sodium phosphate (pH 7.0)); 15.72 s-1 for 4-nitrophenyl butyrate (at 35°C in 100 mM sodium phosphate (pH 7.0))
kcat/KM: 0.003035 mM-1 s-1 for cefazolin (at 35°C in 100 mM sodium phosphate (pH 7.0)); 2608 mM-1 s-1 for 4-nitrophenyl butyrate (at 35°C in 100 mM sodium phosphate (pH 7.0))
Specific activity: 3.75 µmol/min/mg (using 4-nitrophenyl decanoate as substrate, at 35°C in 100 mM sodium phosphate (pH 7.0)); 6.24 µmol/min/mg (using 4-nitrophenyl acetate as substrate, at 35°C in 100 mM sodium phosphate (pH 7.0)); 7.46 µmol/min/mg (using 4-nitrophenyl octanoate as substrate, at 35°C in 100 mM sodium phosphate (pH 7.0)); 11.78 µmol/min/mg (using 4-nitrophenyl hexanoate as substrate, at 35°C in 100 mM sodium phosphate (pH 7.0)); 22.24 µmol/min/mg (using 4-nitrophenyl butyrate as substrate, at 35°C in 100 mM sodium phosphate (pH 7.0))
Subunits: x * 44000, SDS-PAGE
Molecular weight: 44000 Da (x * 44000, SDS-PAGE)
pH optimum: 8.5
pH range: 7.5-9.5
Temperature optimum: 45 °C
Temperature range: 5-75 °C
Cloning: expressed in Escherichia coli BL21(DE3) cells
Purification: Talon metal affinity resin column chromatography and Superdex-75 gel filtration
Names used: EstU1

Billig, S.; Oeser, T.; Birkemeyer, C.; Zimmermann, W. Hydrolysis of cyclic poly(ethylene terephthalate) trimers by a carboxylesterase from Thermobifida fusca KW3 (2010), Appl. Microbiol. Biotechnol., 87, 1753-1764.
Organisms: Thermobifida fusca, Thermobifida fusca KW3
Substrates and products: cyclic poly(ethylene terephthalate) trimer + H2O -> ? [Thermobifida fusca, Thermobifida fusca KW3]; the esterase shows high specificity towards short and middle chain-length fatty acyl esters of 4-nitrophenol [Thermobifida fusca, Thermobifida fusca KW3]
KM: 0.5 mM for cyclic poly(ethylene terephthalate) trimer (pH 6.0, 60°C) [Thermobifida fusca]
pH optimum: 6 [Thermobifida fusca]
Temperature optimum: 60 °C [Thermobifida fusca]
pH stability: 8 (the enzyme retains 37% of its activity after 96 h of incubation at 50°C and pH of 8.0) [Thermobifida fusca]
Thermal stability: 50 °C (the enzyme retains 37% of its activity after 96 h of incubation at 50°C and pH of 8.0) [Thermobifida fusca]

Lee, S. Purification and characterisation of a carboxylesterase from a chlorpyrifos-methyl-resistant strain of Oryzaephilus surinamensis (Coleoptera: Silvanidae) (2011), Aust. J. Entomol., 50, 187-194.
Organisms: Oryzaephilus surinamensis
Protein: saw-toothed grain beetle, strains VOSCM and VOS48
Substrates and products: 1-naphthyl acetate + H2O -> 1-naphthol + acetate; 2-naphthyl acetate + H2O -> 2-naphthol + acetate; 4-nitrophenyl acetate + H2O -> 4-nitrophenol + acetate (best substrate); the purified enzyme does not hydrolyse insecticide substrates
Inhibitors (-): chlorpyrifos-methyl (the enzyme is totally inhibited by 0.001 mM chlorpyrifos-methyl); chlorpyrifos-methyl oxon (the enzyme is totally inhibited by 0.001 mM chlorpyrifos-methyl oxon)
Specific activity: 0.77 µmol/min/mg (crude extract from strain VOSCM, using 4-nitrophenyl acetate as substrate, in 9.2 mM Tris-HCl buffer, pH 7.5, at 25°C); 2-2.5 µmol/min/mg (enzyme from strain VOSCM after 29.2fold purification, using 4-nitrophenyl acetate as substrate, in 9.2 mM Tris-HCl buffer, pH 7.5, at 25°C)
Function: physiological function (carboxylesterase from the chlorpyrifos-methyl-resistant strain VOSCM of Oryzaephilus surinamensis plays a role in conferring resistance to chlorpyrifos-methyl)
Subunits: homodimer (2 * 60000, SDS-PAGE)
Molecular weight: 60000 Da (2 * 60000, SDS-PAGE); 120000 Da (gel filtration)
Purification: Sepharose CL-6B column chromatography, DEAE Sephacel gel filtration and Sephacryl S-300 gel filtration

Hatfield, M.J.; Tsurkan, L.; Garrett, M.; Shaver, T.M.; Hyatt, J.L.; Edwards, C.C.; Hicks, L.D.; Potter, P.M. Organ-specific carboxylesterase profiling identifies the small intestine and kidney as major contributors of activation of the anticancer prodrug CPT-11 (2011), Biochem. Pharmacol., 81, 24-31.
Organisms: Homo sapiens
Substrates and products: CPT-11 + H2O -> SN-38 + 1,4'-bipiperidine-1'-carboxylic acid + CO2 (CPT-11 is also named irinotecan, i.e. 7-ethyl-10-[4-(1-piperidino)-1-piperidino]carbonyloxycamptothecin. Human intestine carboxylesterase demonstrates the most efficient kinetic parameters for CPT-11 hydrolysis to the active metabolite SN-38)
Function: physiological function (hepatic carboxylesterase CE1 plays a significant role in CPT-11 hydrolysis even though it is up to 100fold less efficient at drug activation than intestinal carboxylesterase. The drug activation in the intestine and kidney are likely major contributors to SN-38 production in vivo)
Source tissue: duodenum (low expression); ileum (low expression); jejunum (low expression); kidney (low expression); liver (high expression); lung (low expression); small intestine (high expression)
Names used: CE1 (hepatic carboxylesterase); CES1 (hepatic carboxylesterase); hiCE (intestinal carboxylaesterase)